One carbon pool by folate (PW000773, pae00670)

Organism: Pseudomonas aeruginosa PAO1
Source: PAMDB

Proteins
5,10-methylenetetrahydrofolate reductase (metF, PA0430); Aminomethyltransferase (gcvT, PA5215); Bifunctional protein folD (folD, PA1796); Bifunctional purine biosynthesis protein purH (purH, PA4854); Dihydrofolate reductase (folA, PA0350); Dihydrofolate reductase folM (folM, PA3437); Methionine synthase (metH, PA1843); Methionyl-tRNA formyltransferase (fmt, PA0018); Phosphoribosylglycinamide formyltransferase (purN, PA0944); Phosphoribosylglycinamide formyltransferase 2 (purT, PA3751); Serine hydroxymethyltransferase (glyA, PA4602); Thymidylate synthase (thyA, PA0342)

Metabolites
5'-Phosphoribosyl-N-formylglycineamide; 5,10-Methenyltetrahydrofolate; 5,10-Methylene-THF; 5-Methyltetrahydrofolic acid; 5-Thymidylic acid; ADP; AICAR; Adenosine triphosphate; Ammonia; Dihydrofolic acid; Folic acid; Formic acid; Glycine; Glycineamideribotide; Hydrogen ion; L-Homocysteine; L-Methionine; L-Serine; N10-Formyl-THF; N5-Formyl-H4F; NAD; NADH; NADP; NADPH; Phosphate; Phosphoribosyl formamidocarboxamide; Tetrahydrofolic acid; Water; dUMP

Reactions of these enzymes among the pathway's metabolites
1. Dihydrofolic acid + NADP => Folic acid + NADPH + Hydrogen ion; enzyme: Dihydrofolate reductase (folA)
2. Folic acid + 2 NADPH + 2 Hydrogen ion => Tetrahydrofolic acid + 2 NADP; enzyme: Dihydrofolate reductase (folA)
3. Tetrahydrofolic acid + L-Serine <=> 5,10-Methylene-THF + Glycine + Water; enzyme: Serine hydroxymethyltransferase (glyA)
4. Dihydrofolic acid + NADPH + Hydrogen ion => Tetrahydrofolic acid + NADP; enzyme: Dihydrofolate reductase (folA)
5. Dihydrofolic acid + 5-Thymidylic acid => 5,10-Methylene-THF + dUMP; enzyme: Thymidylate synthase (thyA)